AT1G76290, AMP-dependent synthetase and ligase family protein (Arabidopsis thaliana)
============================================================

Lipid-related gene in the LIPID MAPS Proteome Database (LMP010957). Gene ID 843962. UniProt Q9SFW5.

Synonyms: F15M4.21; F15M4_21
Alternate names: AMP-dependent synthetase and ligase family protein
EC Number: 6.2.1.-
Function: May act as an acid--thiol ligase that activates carboxylic acids by forming acyl-CoAs. {ECO:0000250}.
Similarity: Belongs to the ATP-dependent AMP-binding enzyme family. {ECO:0000305}.
BioCyc pathways: benzoate biosynthesis I (CoA-dependent, beta-oxidative); benzoate degradation II (aerobic and anaerobic)
GO function: ligase activity (IEA)
GO process: fatty acid metabolic process (IEA)
Domains: AMP-binding enzyme C-terminal domain; AMP-binding, conserved site; AMP-dependent synthetase/ligase